2,2',4,4',5-pentachlorobiphenyl
Mus musculus, Comparative Toxicogenomics Database, MeSH C500336

2,2',4,4',5-pentachlorobiphenyl results in increased activity of protein:
- Nr1i3 (PMID 19746742)

Interactions in context:
- 2,2',4,4',5-pentachlorobiphenyl inhibits the reaction [Androstenols results in decreased activity of NR1I3 protein] (PMID 19746742)
